MNXR142838: 1 3 beta D Glucan exchange

Reaction: 1 3 beta D Glucan [side 1] = 1 3 beta D Glucan [side 2]
Mass and charge balanced. Transport between compartments.
Compounds:
- 1 3 beta D Glucan (MNXM91349; biggM:13BDglcn)

The same reaction in each source database:
- BiGG EX_13BDglcn_e (1 3 beta D Glucan exchange): 1 3 beta D Glucan C6H10O5 [model boundary] = 1 3 beta D Glucan C6H10O5 [extracellular]
